TRNA-queuosine biosynthesis in Pasteurella multocida (strain Pm70)

Class: tRNA modification

Member: S-adenosylmethionine:tRNA ribosyltransferase-isomerase, gene queA (PM0232), UniProt P57832, EC 2.4.99.17
  7-aminomethyl-7-carbaguanosine(34) in tRNA + S-adenosyl-L-methionine = epoxyqueuosine(34) in tRNA + adenine + L-methionine + 2 H(+) [RHEA:32155]
  Location: Cytoplasm
  Evidence for the pathway: by sequence model
Member: NADPH-dependent 7-cyano-7-deazaguanine reductase, gene queF (PM0476), UniProt Q9CNF6, EC 1.7.1.13
  7-aminomethyl-7-carbaguanine + 2 NADP(+) = 7-cyano-7-carbaguanine + 2 NADPH + 3 H(+) [RHEA:13409]
  Location: Cytoplasm
  Evidence for the pathway: by sequence model
Member: Queuine tRNA-ribosyltransferase, gene tgt (PM0229), UniProt P57831, EC 2.4.2.29
  7-aminomethyl-7-carbaguanine + guanosine(34) in tRNA = 7-aminomethyl-7-carbaguanosine(34) in tRNA + guanine [RHEA:24104]
  Cofactors: Zn(2+)
  Evidence for the pathway: by sequence model
